Displacement, Serum thyroxine (T4) from carrier protein leads to Increased, Free serum thyroxine (T4)
Key event relationship 2249, AOP-Wiki
Upstream event: Displacement, Serum thyroxine (T4) from carrier protein
Downstream event: Increased, Free serum thyroxine (T4)

Taxa (evidence): African clawed frog

Part of:
- Competitive binding to thyroid hormone carrier protein transthyretin (TTR) leading to altered amphibian metamorphosis (AOP 366)
- Competitive binding to thyroid hormone carrier protein thyroid binding globulin (TBG) leading to altered amphibian metamorphosis (AOP 367)